N-Glycan biosynthesis in Caenorhabditis elegans
Subsystem of Yilmaz2016 - Genome scale metabolic model - Caenorhabditis elegans (iCEL1273) (BioModels MODEL1604210000), a genome-scale metabolic model of Caenorhabditis elegans. It holds 33 reactions and 35 genes.

1. synthesis of peptide with asparagine (RCC0136)
   L-Asparagine → protein-linked asparagine residue (N-glycosylation site)  (cytosol)

2. dolichyl-diphosphooligosaccharide-protein glycotransferase (RC05976)
   protein-linked asparagine residue (N-glycosylation site) + (alpha-D-Glucosyl)3-(alpha-D-mannosyl)8-beta-D-mannosyl-diacetylchitobiosyldiphosphodolichol → Dolichol diphosphate + (alpha-D-Glucosyl)3-(alpha-D-mannosyl)8-beta-D-mannosyl-diacetylchitobiosyl-L-asparagine (protein) + H+  (cytosol)
   Genes: stt-3

3. Dolichyl-diphosphate:polyphosphate phosphotransferase (RC02186)
   Dolichol diphosphate + Phosphate ⇌ Dolichol phosphate + Diphosphate  (cytosol)
   Genes: unknown gene

4. UDP-N-acetyl-D-glucosamine:dolichyl-phosphate N-acetyl-D-glucosamine phosphotransferase (RC05969)
   Dolichol phosphate + UDP-N-acetyl-D-glucosamine ⇌ N-Acetyl-D-glucosaminyldiphosphodolichol + UMP  (cytosol)
   Genes: T08D2.2 or algn-7

5. UDP-GlcNAc:dolichyl-pyrophosphoryl-GlcNAc GlcNAc transferase (RC05970)
   N-Acetyl-D-glucosaminyldiphosphodolichol + UDP-N-acetyl-D-glucosamine → N,N'-Diacetylchitobiosyldiphosphodolichol + H+ + UDP  (cytosol)
   Genes: algn-14 or algn-13

6. chitobiosyldiphosphodolichol beta-mannosyltransferase (RC05972)
   N,N'-Diacetylchitobiosyldiphosphodolichol + GDP-D-mannose → GDP + H+ + beta-D-Mannosyldiacetylchitobiosyldiphosphodolichol  (cytosol)
   Genes: algn-1

7. GDP-mannose:glycolipid 3-alpha-D-mannosyltransferase (RC05973)
   GDP-D-mannose + beta-D-Mannosyldiacetylchitobiosyldiphosphodolichol → GDP + H+ + alpha-D-mannosyl-beta-D-mannosyl-diacylchitobiosyldiphosphodolichol  (cytosol)
   Genes: algn-2

8. GDP-D-mannose:D-Man-alpha-(1->3)-D-Man-beta-(1->4)-D-GlcNAc-beta-(1->4)-D-GlcNAc-diphosphodolichol alpha-6-mannosyltransferase (RC06238)
   GDP-D-mannose + alpha-D-mannosyl-beta-D-mannosyl-diacylchitobiosyldiphosphodolichol → GDP + H+ + (alpha-D-mannosyl)2-beta-D-mannosyl-diacetylchitobiosyldiphosphodolichol  (cytosol)
   Genes: algn-2

9. GDP-mannose:glycolipid 1,2-alpha-D-mannosyltransferase; GDP-mannose:glycolipid 1,2-alpha-D-mannosyltransferase (RCC0037)
   2 GDP-D-mannose + (alpha-D-mannosyl)2-beta-D-mannosyl-diacetylchitobiosyldiphosphodolichol → 2 GDP + 2 H+ + (alpha-D-Mannosyl)4-beta-D-mannosyl-diacetylchitobiosyldiphosphodolichol  (cytosol)
   Genes: algn-11

10. dolichyl-phosphate-mannose-glycolipid alpha-mannosyltransferase (5man to 6man) (RC06258)
   Dolichyl phosphate D-mannose + (alpha-D-Mannosyl)4-beta-D-mannosyl-diacetylchitobiosyldiphosphodolichol → Dolichol phosphate + H+ + (alpha-D-Mannosyl)5-beta-D-mannosyl-diacetylchitobiosyldiphosphodolichol  (cytosol)
   Genes: algn-3

11. GDPmannose:dolichyl-phosphate O-beta-D-mannosyltransferase (RC01009)
   Dolichol phosphate + GDP-D-mannose ⇌ Dolichyl phosphate D-mannose + GDP  (cytosol)
   Genes: dpm-1 or dpm-3

12. dolichyl-phosphate-mannose-glycolipid alpha-mannosyltransferase (6man to 7man) (RC06259)
   Dolichyl phosphate D-mannose + (alpha-D-Mannosyl)5-beta-D-mannosyl-diacetylchitobiosyldiphosphodolichol → Dolichol phosphate + H+ + (alpha-D-Mannosyl)6-beta-D-mannosyl-diacetylchitobiosyldiphosphodolichol  (cytosol)
   Genes: algn-9

13. UDPglucose:dolichyl-phosphate beta-D-glucosyltransferase (RC01005)
   Dolichol phosphate + UDPglucose → Dolichyl beta-D-glucosyl phosphate + UDP  (cytosol)
   Genes: algn-5

14. dolichyl-P-Glc:Man9GlcNAc2-PP-dolichol alpha-1,3-glucosyltransferase (RC06262)
   Dolichyl beta-D-glucosyl phosphate + (alpha-D-Mannosyl)8-beta-D-mannosyl-diacetylchitobiosyldiphosphodolichol → Dolichol phosphate + alpha-D-Glucosyl-(alpha-D-mannosyl)8-beta-D-mannosyl-diacetylchitobiosyldiphosphodolichol + H+  (cytosol)
   Genes: algn-6

15. dolichyl-P-Glc:Glc1Man9GlcNAc2-PP-dolichol alpha-1,3-glucosyltransferase (RC06263)
   Dolichyl beta-D-glucosyl phosphate + alpha-D-Glucosyl-(alpha-D-mannosyl)8-beta-D-mannosyl-diacetylchitobiosyldiphosphodolichol → Dolichol phosphate + (alpha-D-Glucosyl)2-(alpha-D-mannosyl)8-beta-D-mannosyl-diacetylchitobiosyldiphosphodolichol + H+  (cytosol)
   Genes: algn-8

16. dolichyl-P-Glc:Glc2Man9GlcNAc2-PP-dolichol alpha-1,2-glucosyltransferase (RC06264)
   Dolichyl beta-D-glucosyl phosphate + (alpha-D-Glucosyl)2-(alpha-D-mannosyl)8-beta-D-mannosyl-diacetylchitobiosyldiphosphodolichol → Dolichol phosphate + (alpha-D-Glucosyl)3-(alpha-D-mannosyl)8-beta-D-mannosyl-diacetylchitobiosyldiphosphodolichol + H+  (cytosol)
   Genes: algn-10

17. dolichyl-phosphate-mannose-glycolipid alpha-mannosyltransferase (7man to 8man) (RC06260)
   Dolichyl phosphate D-mannose + (alpha-D-Mannosyl)6-beta-D-mannosyl-diacetylchitobiosyldiphosphodolichol → Dolichol phosphate + H+ + (alpha-D-Mannosyl)7-beta-D-mannosyl-diacetylchitobiosyldiphosphodolichol  (cytosol)
   Genes: algn-12

18. dolichyl-phosphate-mannose-glycolipid alpha-mannosyltransferase (8man to 9man) (RC06261)
   Dolichyl phosphate D-mannose + (alpha-D-Mannosyl)7-beta-D-mannosyl-diacetylchitobiosyldiphosphodolichol → Dolichol phosphate + H+ + (alpha-D-Mannosyl)8-beta-D-mannosyl-diacetylchitobiosyldiphosphodolichol  (cytosol)
   Genes: algn-9

19. mannosyl-oligosaccharide glucosidase (RC05979)
   (alpha-D-Glucosyl)3-(alpha-D-mannosyl)8-beta-D-mannosyl-diacetylchitobiosyl-L-asparagine (protein) + H2O → (alpha-D-Glucosyl)2-(alpha-D-mannosyl)8-beta-D-mannosyl-diacetylchitobiosyl-L-asparagine (protein) + D-Glucose  (cytosol)
   Genes: mogs-1

20. glucan 1,3-alpha-glucosidase (acting on g2m8masn) (RC05980)
   (alpha-D-Glucosyl)2-(alpha-D-mannosyl)8-beta-D-mannosyl-diacetylchitobiosyl-L-asparagine (protein) + H2O → (alpha-D-Glucosyl)-(alpha-D-mannosyl)8-beta-D-mannosyl-diacetylchitobiosyl-L-asparagine (protein) + D-Glucose  (cytosol)
   Genes: aagr-3 or aagr-4

21. glucan 1,3-alpha-glucosidase (acting on g1m8masn) (RC05981)
   (alpha-D-Glucosyl)-(alpha-D-mannosyl)8-beta-D-mannosyl-diacetylchitobiosyl-L-asparagine (protein) + H2O → D-Glucose + (alpha-D-mannosyl)8-beta-D-mannosyl-diacetylchitobiosyl-L-asparagine (protein)  (cytosol)
   Genes: aagr-3 or aagr-4

22. mannosyl-oligosaccharide 1,2-alpha-mannosidase (RC05982)
   (alpha-D-mannosyl)8-beta-D-mannosyl-diacetylchitobiosyl-L-asparagine (protein) + 4 H2O → (alpha-D-mannosyl)4-beta-D-mannosyl-diacetylchitobiosyl-L-asparagine (protein) + 4 D-Mannose  (cytosol)
   Genes: mans-1 or mans-2 or mans-3 or mans-4

23. alpha-1,3-mannosyl-glycoprotein 2-beta-N-acetylglucosaminyltransferase (RC05983)
   (alpha-D-mannosyl)4-beta-D-mannosyl-diacetylchitobiosyl-L-asparagine (protein) + UDP-N-acetyl-D-glucosamine → H+ + (N-acetyl-D-glucosaminyl-(alpha-D-mannosyl)4-beta-D-mannosyl-diacetylchitobiosyl)-L-asparagine (protein) + UDP  (cytosol)
   Genes: gly-12 or gly-13 or gly-14

24. mannosyl-oligosaccharide 1,3-1,6-alpha-mannosidase (acting on nm4masn) (RCC0038)
   H2O + (N-acetyl-D-glucosaminyl-(alpha-D-mannosyl)4-beta-D-mannosyl-diacetylchitobiosyl)-L-asparagine (protein) → D-Mannose + M4Gn3  (cytosol)
   Genes: aman-2

25. mannosyl-oligosaccharide 1,3-1,6-alpha-mannosidase (acting on nm3masn) (RCC0039)
   H2O + M4Gn3 → D-Mannose + (N-acetyl-D-glucosaminyl-(alpha-D-mannosyl)2-beta-D-mannosyl-diacetylchitobiosyl)-L-asparagine (protein)  (cytosol)
   Genes: aman-2

26. alpha-1,6-mannosyl-glycoprotein 2-beta-N-acetylglucosaminyltransferase (RC05985)
   (N-acetyl-D-glucosaminyl-(alpha-D-mannosyl)2-beta-D-mannosyl-diacetylchitobiosyl)-L-asparagine (protein) + UDP-N-acetyl-D-glucosamine → H+ + ((N-acetyl-D-glucosaminyl)2-(alpha-D-mannosyl)2-beta-D-mannosyl-diacetylchitobiosyl)-L-asparagine (protein) + UDP  (cytosol)
   Genes: gly-20

27. glycoprotein 6-alpha-L-fucosyltransferase (acting on n2m2masn) (RC05988)
   GDP-L-fucose + ((N-acetyl-D-glucosaminyl)2-(alpha-D-mannosyl)2-beta-D-mannosyl-diacetylchitobiosyl)-L-asparagine (protein) → N4-{N-Acetyl-beta-D-glucosaminyl-(1,2)-alpha-D-mannosyl-(1,3)-[N-acetyl-beta-D-glucosaminyl-(1,2)-alpha-D-mannosyl-(1,6)]-beta-D-mannosyl-(1,4)-N-acetyl-beta-D-glucosaminyl-(1,4)-[alpha-L-fucosyl-(1,6)]-N-acetyl-beta-D-glucosaminyl}asparagine + GDP + H+  (cytosol)
   Genes: fut-8

28. UDP-galactose:N-acetyl-beta-D-glucosaminylglycopeptide beta-1,4-galactosyltransferase (RC05989)
   N4-{N-Acetyl-beta-D-glucosaminyl-(1,2)-alpha-D-mannosyl-(1,3)-[N-acetyl-beta-D-glucosaminyl-(1,2)-alpha-D-mannosyl-(1,6)]-beta-D-mannosyl-(1,4)-N-acetyl-beta-D-glucosaminyl-(1,4)-[alpha-L-fucosyl-(1,6)]-N-acetyl-beta-D-glucosaminyl}asparagine + 2 UDPgalactose → 2 H+ + {[galactosyl-(1,4)-N-Acetyl-glucosaminyl-(1,2)-mannosyl-(1,3)-],[N-acetyl-glucosaminyl-(1,2)-mannosyl-(1,6)-]mannosyl-(1,4)-N-acetyl-glucosaminyl-(1,4)-[fucosyl-(1,6)]-N-acetyl-glucosaminyl}asparagine + 2 UDP  (cytosol)
   Genes: bre-4

29. beta-N-acetylglucosaminidase (acting on nm2masn) (RCC0041)
   (N-acetyl-D-glucosaminyl-(alpha-D-mannosyl)2-beta-D-mannosyl-diacetylchitobiosyl)-L-asparagine (protein) + H2O → MM + N-Acetyl-D-glucosamine  (cytosol)
   Genes: hex-2 or hex-3 or hex-4 or hex-5

30. glycoprotein 6-alpha-L-fucosyltransferase (acting on nm2masn) (RC09319)
   GDP-L-fucose + (N-acetyl-D-glucosaminyl-(alpha-D-mannosyl)2-beta-D-mannosyl-diacetylchitobiosyl)-L-asparagine (protein) → MGnFuc + GDP + H+  (cytosol)
   Genes: fut-8

31. beta-N-acetylglucosaminidase (acting on fnm2masn) (RCC0042)
   MGnFuc + H2O → MMFuc + N-Acetyl-D-glucosamine  (cytosol)
   Genes: hex-2 or hex-3 or hex-4 or hex-5

32. beta-N-acetylglucosaminidase (acting on nm3masn) (RCC0040)
   M4Gn3 + H2O → M4Gn2 + N-Acetyl-D-glucosamine  (cytosol)
   Genes: hex-2 or hex-3 or hex-4 or hex-5

Boundary reactions, cytosol, leaves the system: {[galactosyl-(1,4)-N-Acetyl-glucosaminyl-(1,2)-mannosyl-(1,3)-],[N-acetyl-glucosaminyl-(1,2)-mannosyl-(1,6)-]mannosyl-(1,4)-N-acetyl-glucosaminyl-(1,4)-[fucosyl-(1,6)]-N-acetyl-glucosaminyl}asparagine.

Genes: T08D2.2, algn-7, algn-14, algn-13, algn-1, algn-2, algn-11, dpm-1, dpm-3, algn-3, algn-9, algn-12, algn-5, algn-6, algn-8, algn-10, stt-3, mogs-1, aagr-3, aagr-4, mans-1, mans-2, mans-3, mans-4, gly-12, gly-13, gly-14, aman-2, gly-20, fut-8, bre-4, hex-2, hex-3, hex-4, hex-5